# ERCC2
Organism: Homo sapiens
Identifier: P18074
Protein name: General transcription and DNA repair factor IIH helicase subunit XPD

Regulation collected from pathway and interaction resources:
1. ERCC3 (General transcription and DNA repair factor IIH helicase/translocase subunit XPB) activates ERCC2 [DIP, HINT, HPRD, IntAct, NetPath, SPIKE, Wang; PMID 16669699, 8652557, 19934020, 26340423, 27193682, 28902838, 30860024, 31110295, 31253769, 33166411, 33795473, 33902107, 33958484, 36201575, 37076618, 37148879, 38127763, 8152490, 10734072]
2. GTF2H1 (General transcription factor IIH subunit 1) activates ERCC2 [DIP, HINT, HPRD, NetPath, Wang; PMID 8652557, 26340423, 30860024, 31110295, 33166411, 33795473, 33902107, 33958484, 36201575, 37076618, 37148879, 38127763, 8152490, 9130708, 10734072]
3. CDK7 (Cyclin-dependent kinase 7) acts on ERCC2 [HINT, HPRD, NetPath, PhosphoPoint, SPIKE; PMID 29568061, 32707033, 33961781, 35271311, 11445587, 10734072]
4. ERCC5 (DNA excision repair protein ERCC-5) activates ERCC2 [DIP, HINT, HPRD, SIGNOR, SPIKE, Wang; PMID 8652557, 32245994, 20840796, 16713569]
5. GTF2H3 (General transcription factor IIH subunit 3) activates ERCC2 [DIP, HINT, NetPath, Wang; PMID 8652557, 21157430, 10734072]
6. TP53 (Cellular tumor antigen p53) inhibits ERCC2 [HINT, Lit-BM-17, SPIKE, Wang; PMID 7663514, 8612585, 16713569]
7. XPA (DNA repair protein complementing XP-A cells) activates ERCC2 [HINT, Wang; PMID 31253769, 33166411, 37076618]
8. CDK1 (Cyclin-dependent kinase 1) acts on ERCC2 [HPRD, PhosphoPoint, SPIKE; PMID 8652557, 16189514]
9. CCNH+CDK7+MNAT1 complex inhibits ERCC2 [SPIKE; PMID 11445587]
10. GTF2H4 (General transcription factor IIH subunit 4) activates ERCC2 [NetPath, Wang; PMID 10734072]
11. Signalling regulators without a cited paper, each activates ERCC2: CTDP1, DDB2 [Wang]
12. AR (Androgen receptor) regulates transcription of ERCC2 [HTRIdb; PMID 20610535]
13. HIF1A (Hypoxia-inducible factor 1-alpha) induces transcription of ERCC2 [ExTRI, GEREDB, TRRUST, DoRothEA confidence D; PMID 19934262]
14. Small molecules without a cited paper, each acts on ERCC2: 126941, 135410875, 16222096, 31703, 36314, 3690 [CancerDrugsDB]
15. Binding partners, no direction known: CCNH [HINT, Lit-BM-17, NetPath; PMID 33707221, 33961781, 26186194, 26340423, 10734072]; ERCC2 [HINT, HPRD, NetPath; PMID 32245994, 11062469, 11266437, 15220921, 10734072]; GTF2E1 [HINT, Wang; PMID 25492609, 27193682, 31110295, 33795473, 33958484, 36201575]; MMS19 [HINT, IntAct; PMID 23585563, 28178521]; MNAT1 [HINT, NetPath, SPIKE; PMID 26340423, 30860024, 31110295, 32245994, 33707221, 33795473, 33902107, 33958484, 33961781, 36201575, 37148879, 38127763, 10734072, 11445587]; RAD51 [HPRD, SPIKE; PMID 12359753]; RAD52 [DIP, HPRD, SPIKE; PMID 12372413]; SQSTM1 [InnateDB, SPIKE; PMID 8652557, 16189514]

Intercellular roles and location: intracellular
NetPath pathways: Androgen receptor (AR)